Curated chemical-gene interactions, Comparative Toxicogenomics Database
Organism: Rattus norvegicus

Interactions in context:
- [PTGR1 protein co-treated with NADP] affects the reduction of the compound (PMID 11524419)

Compound: 3-buten-2-one (MeSH C057920)
